A drug

[Efficacy]
- Immunomodulator

Name of this drug: Human (allogeneic) bone marrow-derived mesenchymal stem cell
KEGG drug D12587

[Classification]
- Therapeutic category of drugs in Japan > 4  Agents affecting cellular function > 49  Other agents affecting cellular function > 490  Other agents affecting cellular function > 4900  Other agents affecting cellular function
- New drug approvals in Japan [br08318.html] > Cellular and gene therapy products

[Comment]
- Regenerative therapy product
- Therapeutic category: 4900

[Cross-references]
- PubChem: 497621000
